Bekanamycin
KEGG drug group DG00615

## Class
  Antibacterial
  DG01447  Aminoglycoside antibiotic

## Members
  D07497  Bekanamycin (INN)
  D01868  Bekanamycin sulfate (JP18)

## Comment
  ATC code: J01GB13
